Type: complex
Organism: Homo sapiens

Curated causal relations that act on it:
CASP1 (Caspase-1) is a component of [this complex].
  Evidence (PMID 30288079): Canonical inflammasomes form activation platforms for caspase-1. Their assembly depends on some dedicated cytosolic PRRs from the nucleotide-binding domain leucin-rich repeat (NLR) family including NLR and pyrin domain containing receptor 1 (NLRP1), NLRP3, and NLR and caspase recruitment domain containing receptor 4 (NLRC4); the AIM2-like receptors (ALR) family including absent in melanoma 2 (AIM2); or the tripartite motif (TRIM) family including pyrin.

MEFV (Pyrin) is a component of [this complex].
  Evidence (PMID 30288079): Canonical inflammasomes form activation platforms for caspase-1. Their assembly depends on some dedicated cytosolic PRRs from the nucleotide-binding domain leucin-rich repeat (NLR) family including NLR and pyrin domain containing receptor 1 (NLRP1), NLRP3, and NLR and caspase recruitment domain containing receptor 4 (NLRC4); the AIM2-like receptors (ALR) family including absent in melanoma 2 (AIM2); or the tripartite motif (TRIM) family including pyrin.

PYCARD (Apoptosis-associated speck-like protein containing a CARD) is a component of [this complex].
  Evidence (PMID 30288079): Canonical inflammasomes form activation platforms for caspase-1. Their assembly depends on some dedicated cytosolic PRRs from the nucleotide-binding domain leucin-rich repeat (NLR) family including NLR and pyrin domain containing receptor 1 (NLRP1), NLRP3, and NLR and caspase recruitment domain containing receptor 4 (NLRC4); the AIM2-like receptors (ALR) family including absent in melanoma 2 (AIM2); or the tripartite motif (TRIM) family including pyrin.

Regulated entity: Pyrin inflammasome
Identifier: SIGNOR-C226
Members: MEFV, CASP1, PYCARD